L-valine biosynthesis in Thermotoga neapolitana (strain ATCC 49049 / DSM 4359 / NBRC 107923 / NS-E)

Class: Amino-acid biosynthesis

Sub-pathway: L-valine from pyruvate
Step 2 of 4: Ketol-acid reductoisomerase (NADP(+)), gene ilvC (CTN_0118), UniProt B9KB98, EC 1.1.1.86
  (2R)-2,3-dihydroxy-3-methylbutanoate + NADP(+) = (2S)-2-acetolactate + NADPH + H(+) [RHEA:22068]
  (2R,3R)-2,3-dihydroxy-3-methylpentanoate + NADP(+) = (S)-2-ethyl-2-hydroxy-3-oxobutanoate + NADPH + H(+) [RHEA:13493]
  Cofactors: Mg(2+)
  Evidence for the pathway: by sequence model
